Organism: Homo sapiens
Assembly: Hetero-57 mer

Components:
1. precursor messenger RNA (CHEBI:139356), 1 copy
2. RNF113A (E3 ubiquitin-protein ligase RNF113A, UniProt O15541), 1 copy
3. PLRG1 (Pleiotropic regulator 1, UniProt O43660), 1 copy
4. DHX16 (Pre-mRNA-splicing factor ATP-dependent RNA helicase DHX16, UniProt O60231), 1 copy
5. AQR (RNA helicase aquarius, UniProt O60306), 1 copy
6. CDC40 (Pre-mRNA-processing factor 17, UniProt O60508), 1 copy
7. SF3B1 (Splicing factor 3B subunit 1, UniProt O75533), 1 copy
8. SNRNP200 (U5 small nuclear ribonucleoprotein 200 kDa helicase, UniProt O75643), 1 copy
9. BCAS2 (Pre-mRNA-splicing factor SPF27, UniProt O75934), 1 copy
10. SNRPB2 (U2 small nuclear ribonucleoprotein B'', UniProt P08579), 1 copy
11. SNRPA1 (U2 small nuclear ribonucleoprotein A', UniProt P09661), 1 copy
12. SNRPB (Small nuclear ribonucleoprotein-associated proteins B and B', UniProt P14678), 2 copies
13. BUD31 (Protein BUD31 homolog, UniProt P41223), 1 copy
14. SNRPE (Small nuclear ribonucleoprotein E, UniProt P62304), 2 copies
15. SNRPF (Small nuclear ribonucleoprotein F, UniProt P62306), 2 copies
16. SNRPG (Small nuclear ribonucleoprotein G, UniProt P62308), 2 copies
17. SNRPD1 (Small nuclear ribonucleoprotein Sm D1, UniProt P62314), 2 copies
18. SNRPD2 (Small nuclear ribonucleoprotein Sm D2, UniProt P62316), 2 copies
19. SNRPD3 (Small nuclear ribonucleoprotein Sm D3, UniProt P62318), 2 copies
20. SF3A3 (Splicing factor 3A subunit 3, UniProt Q12874), 1 copy
21. PPIL2 (RING-type E3 ubiquitin-protein ligase PPIL2, UniProt Q13356), 1 copy
22. SF3B2 (Splicing factor 3B subunit 2, UniProt Q13435), 1 copy
23. SNW1 (SNW domain-containing protein 1, UniProt Q13573), 1 copy
24. EFTUD2 (116 kDa U5 small nuclear ribonucleoprotein component, UniProt Q15029), 1 copy
25. SF3B3 (Splicing factor 3B subunit 3, UniProt Q15393), 1 copy
26. SF3B4 (Splicing factor 3B subunit 4, UniProt Q15427), 1 copy
27. SF3A2 (Splicing factor 3A subunit 2, UniProt Q15428), 2 copies
28. SF3A1 (Splicing factor 3A subunit 1, UniProt Q15459), 1 copy
29. PRPF8 (Pre-mRNA-processing-splicing factor 8, UniProt Q6P2Q9), 1 copy
30. PHF5A (PHD finger-like domain-containing protein 5A, UniProt Q7RTV0), 1 copy
31. PPIL4 (Peptidyl-prolyl cis-trans isomerase-like 4, UniProt Q8WUA2), 1 copy
32. SNRNP40 (U5 small nuclear ribonucleoprotein 40 kDa protein, UniProt Q96DI7), 1 copy
33. CDC5L (Cell division cycle 5-like protein, UniProt Q99459), 1 copy
34. SF3B5 (Splicing factor 3B subunit 5, UniProt Q9BWJ5), 1 copy
35. CRNKL1 (Crooked neck-like protein 1, UniProt Q9BZJ0), 1 copy
36. CWC22 (Pre-mRNA-splicing factor CWC22 homolog, UniProt Q9HCG8), 1 copy
37. XAB2 (Pre-mRNA-splicing factor SYF1, UniProt Q9HCS7), 1 copy
38. RBM22 (Pre-mRNA-splicing factor RBM22, UniProt Q9NW64), 1 copy
39. CWC15 (Spliceosome-associated protein CWC15 homolog, UniProt Q9P013), 1 copy
40. PRPF19 (Pre-mRNA-processing factor 19, UniProt Q9UMS4), 4 copies
41. PPIE (Peptidyl-prolyl cis-trans isomerase E, UniProt Q9UNP9), 1 copy
42. SRRM2 (Serine/arginine repetitive matrix protein 2, UniProt Q9UQ35), 1 copy
43. PPIL1 (Peptidyl-prolyl cis-trans isomerase-like 1, UniProt Q9Y3C6), 1 copy
44. RNA URS00006767A8_9606, 1 copy
45. RNA URS00006A1489_9606, 1 copy
46. RNA URS000075BAAE_9606, 1 copy

PDB structures: 8I0T
Evidence: physical interaction evidence used in manual assertion (ECO:0000353); emdb:EMD-35109
References: PMID 30315277, PMID 36526860, PMID 31476650, PMID 38658629, PMID 29361316, PMID 29360106, PMID 39068178

Complex: Major Spliceosomal B-act-III complex
Complex Portal accession: CPX-26451
Also called: B-act spliceosome complex

Early-form of the activated B (B-act) spliceosome. B-act is activated but not catalytically primed; it is functionally blocked prior to the first catalytic step of splicing. The B to B-act to post-B-act transition involves at least six stages, pre-B-act, B-act-I, B-act-II, B-act-III (this complex), B-act-IV and post-B-act. The spliceosome executes pre-mRNA splicing through a highly dynamic series of compositional and conformational transitions encompassing assembly, activation, catalysis and disassembly of a highly dynamic structure, involving the binding and release of the small nuclear RNAs (snRNA) and protein factors which remove intronic sequence from pre-mRNA. Spliceosome stages are characterized as E, A, B and remodelling of the pre-catalytic spliceosome (B complex) into the activated spliceosome (B-act) and subsequently, the catalytically activated spliceosome (C* complex) to carry out two RNA-catalysed transesterification reactions that lead to intron removal and splicing together of the flanking 5' and 3'-exons. B-act in humans bears little resemblance to the B complex. The B to B-act to C transitions involve extensive re-shuffling of spliceosome components; the B-act to C transition, propelled by the ATPase helicases is less dramatic compared to the B to B-act transition but involves a flux of considerably more proteins than the C to C* and P (post-catalytic spliceosome) to ILS (intron lariat spliceosome) transitions, which is driven by the ATPase/helicases DHX38 and DHX8, respectively.

Properties: U4 and U6 snRNP proteins (excepting U6 snRNA), including the LSM-RING proteins are lost or are under-represented (relative to the B complex) in B-act complexes. Activation of the B spliceosome (CPX-26429) is initiated by unwinding the U4/U6 duplex (CPX-26418) by the RNA helicase SNRNP200, destabilizing U4 snRNA, allowing U6 snRNP free to form short duplexes with U2 as well as U6 which together, coordinate the metal ions important for splicing catalysis. SNRNP200 driven remodelling, releases U4 snRNP and B-complex specific proteins and the recruitment of splicing factors, some IBC (CPX-8065) components, the NTC (CPX-5824) complex or specific components from it, following which, the B-act is subsequently remodelled by DHX16 (O60231) into the post-B-act complex.

Gene Ontology: spliceosomal complex (GO:0005681); mRNA splicing, via spliceosome (GO:0000398)